Pathway figure: Activation of the Keap1/Nrf2/ARE/pathway by the SOs is cytoprotective
Paper: Synthetic Oleanane Triterpenoids: Multifunctional Drugs with a Broad Range of Applications for Prevention and Treatment of Chronic Disease. Karen T. Liby, et al. Pharmacol Rev. 2012 Oct;64(4):972-1003. PMC3462991, F2

Caption: Activation of the Keap1/Nrf2/ARE/pathway by the SOs is cytoprotective. Nrf2 has been described previously () as a “multiorgan protector,” because this system can protect against diseases in a number of organs, including the brain, lungs, kidney, heart, liver, and eye. The SOs are among the most potent known inducers of the Nrf2 pathway, and these drugs not only activate Nrf2 in all of these organs but also protect the organs against a variety of diseases driven by inflammatory or oxidative stress. SOs that cross the blood-brain barrier are beneficial in experimental models of neurodegenerative diseases, including Alzheimer's disease (AD), Parkinson's disease (PD), Huntington's disease (HD), and ALS. These drugs also reduce damage to the eye from light, uveitis, or ischemia reperfusion and reduce cardiomyopathy induced by smoking and reduce the disease process in the lung in animal models of COPD, emphysema, asthma, and ALI/ARDS. In the liver and kidney, the SOs protect against toxicity from insults such as aflatoxin, ConA, acetaminophen, or cisplatin and against injury from ischemia reperfusion.
